Organism: Shewanella baltica (strain OS155 / ATCC BAA-1091)

Member: 3-hydroxydecanoyl-[acyl-carrier-protein] dehydratase, gene fabA (Sbal_2565), UniProt A3D5P5, EC 4.2.1.59, 5.3.3.14
  a (3R)-hydroxyacyl-[ACP] = a (2E)-enoyl-[ACP] + H2O [RHEA:13097]
  (3R)-hydroxydecanoyl-[ACP] = (2E)-decenoyl-[ACP] + H2O [RHEA:41860]
  (2E)-decenoyl-[ACP] = (3Z)-decenoyl-[ACP] [RHEA:23568]
  Location: Cytoplasm
  Function: Necessary for the introduction of cis unsaturation into fatty acids. Catalyzes the dehydration of (3R)-3-hydroxydecanoyl-ACP to E-(2)-decenoyl-ACP and then its isomerization to Z-(3)-decenoyl-ACP. Can catalyze the dehydratase reaction for beta-hydroxyacyl-ACPs with saturated chain lengths up to 16:0, being most active on intermediate chain length.
  Evidence for the pathway: by sequence model
Member: Enoyl-[acyl-carrier-protein] reductase [NADH], gene fabV (Sbal_1610), UniProt A3D311, EC 1.3.1.9
  a 2,3-saturated acyl-[ACP] + NAD(+) = a (2E)-enoyl-[ACP] + NADH + H(+) [RHEA:10240]
  Function: Involved in the final reduction of the elongation cycle of fatty acid synthesis (FAS II). Catalyzes the reduction of a carbon-carbon double bond in an enoyl moiety that is covalently linked to an acyl carrier protein (ACP).
  Evidence for the pathway: by sequence model

Pathway: fatty acid biosynthesis (lipid metabolism) in Shewanella baltica (strain OS155 / ATCC BAA-1091).
